Staphylococcus aureus N315 (BioModels MODEL2007150001): Pyrimidine metabolism
Organism: Staphylococcus aureus
71 reactions and 40 genes.
The model assigns no subsystems; reactions are grouped by the KEGG pathway of their KEGG reaction, so a group may be only a fragment of its pathway.

- Orotidine 5'-phosphate + Diphosphate <-> Orotate + 5-Phospho-alpha-D-ribose 1-diphosphate in the cytosol. Orotidine-5'-phosphate:pyrophosphate phosphoribosyltransferase (EC 2.4.2.10), encoded by SA1048. KEGG R01870.
- UMP + Diphosphate <-> Uracil + 5-Phospho-alpha-D-ribose 1-diphosphate in the cytosol. UMP:pyrophosphate phosphoribosyltransferase (EC 2.4.2.9), encoded by SA1041 or SA1914. KEGG R00966.
- Deoxyuridine + Orthophosphate <-> Uracil + 2-Deoxy-D-ribose 1-phosphate in the cytosol. deoxyuridine:orthophosphate 2-deoxy-D-ribosyltransferase (EC 2.4.2.1, 2.4.2.2, 2.4.2.3, 2.4.2.4), encoded by SA0131 or SA1940 or SA1938. KEGG R02484.
- Uridine + Orthophosphate <-> Uracil + alpha-D-Ribose 1-phosphate in the cytosol. Uridine:orthophosphate ribosyltransferase (EC 2.4.2.2, 2.4.2.3), encoded by SA1938. KEGG R01876.
- Uracil + D-Ribose 5-phosphate <-> Pseudouridine 5'-phosphate + H2O in the cytosol. Uracil hydro-lyase (adding D-ribose 5-phosphate) (EC 4.2.1.70), encoded by SA0301. KEGG R01055.
- Cytidine + Orthophosphate <-> Cytosine + alpha-D-Ribose 1-phosphate in the cytosol. Cytidine:orthophosphate alpha-D-ribosyltransferase (EC 2.4.2.2), encoded by SA1938. KEGG R02296.
- Thymidine + Orthophosphate <-> Thymine + 2-Deoxy-D-ribose 1-phosphate in the cytosol. Thymidine:orthophosphate deoxyribosyltransferase (EC 2.4.2.2, 2.4.2.4), encoded by SA1938. KEGG R01570.
- Thymidine + Base <-> C03216 + Thymine in the cytosol. Nucleoside:purine(pyrimidine) deoxy-D-ribosyltransferase (EC 2.4.2.6), no gene assigned. KEGG R02806.
- (S)-Dihydroorotate + Oxygen <-> Orotate + Hydrogen peroxide in the cytosol. (S)-Dihydroorotate:oxygen oxidoreductase (EC 1.3.98.1), encoded by SA2375. KEGG R01867.
- ATP + CMP <-> ADP + CDP in the cytosol. ATP:CMP phosphotransferase (EC 2.7.4.14, 2.7.4.25), encoded by SA1309. KEGG R00512.
- dCDP + Thioredoxin disulfide + H2O <-> Thioredoxin + CDP in the cytosol. 2'-Deoxycytidine diphosphate:oxidized-thioredoxin 2'-oxidoreductase (EC 1.17.4.1), encoded by SA0686 or SA0687. KEGG R02024.
- ATP + CDP <-> ADP + CTP in the cytosol. ATP:nucleoside-diphosphate phosphatransferase (EC 2.7.4.6), encoded by SA1301. KEGG R00570.
- dCTP + Thioredoxin disulfide + H2O <-> CTP + Thioredoxin in the cytosol. Ribonucleotide reductase: CTP (EC 1.17.4.2), no gene assigned. KEGG R02022.
- CTP <-> Diphosphate in the cytosol. Uridine triphosphate:RNA nucleotidyltransferase (DNA-directed) (EC 2.7.7.6, 2.7.7.48), encoded by SA0500 or SA0501 or SA1053 or SA2023. KEGG R00442.
- ATP + UTP + Ammonia <-> ADP + Orthophosphate + CTP in the cytosol. UTP:ammonia ligase(ADP-forming) (EC 6.3.4.2), encoded by SA1929. KEGG R00571.
- ATP + UTP + L-Glutamine + H2O <-> ADP + Orthophosphate + CTP + L-Glutamate in the cytosol. UTP:ammonia ligase(ADP-forming) (EC 6.3.4.2), encoded by SA1929. KEGG R00573.
- 2 ATP + L-Glutamine + HCO3- + H2O <-> 2 ADP + Orthophosphate + L-Glutamate + Carbamoyl phosphate in the cytosol. Carbon-dioxide:L-glutamine amido-ligase (ADP-forming, (EC 6.3.5.5), encoded by SA1045 or SA1046. KEGG R00575.
- Carbamoyl phosphate + L-Aspartate <-> Orthophosphate + N-Carbamoyl-L-aspartate in the cytosol. Carbamoyl-phosphate:L-aspartate carbamoyltransferase (EC 2.1.3.2), encoded by SA1043. KEGG R01397.
- (S)-Dihydroorotate + H2O <-> N-Carbamoyl-L-aspartate in the cytosol. (S)-Dihydroorotate amidohydrolase (EC 3.5.2.3), encoded by SA1044. KEGG R01993.
- dUDP + Thioredoxin disulfide + H2O <-> Thioredoxin + UDP in the cytosol. 2'-Deoxyuridine 5'-diphosphate:oxidized-thioredoxin (EC 1.17.4.1), encoded by SA0686 or SA0687. KEGG R02018.
- dUTP + Thioredoxin disulfide + H2O <-> UTP + Thioredoxin in the cytosol. Ribonucleotide reductase: UTP (EC 1.17.4.2), no gene assigned. KEGG R02023.
- UTP + Cytidine <-> UDP + CMP in the cytosol. UTP:cytidine 5'-phosphotransferase (EC 2.7.1.48), encoded by SA1439. KEGG R00516.
- UTP + Uridine <-> UDP + UMP in the cytosol. UTP:uridine 5'-phosphotransferase (EC 2.7.1.48), encoded by SA1439. KEGG R00967.
- ATP + Uridine <-> ADP + UMP in the cytosol. ATP:uridine 5'-phosphotransferase (EC 2.7.1.48, 2.7.1.213), encoded by SA1439. KEGG R00964.
- GTP + Uridine <-> GDP + UMP in the cytosol. GTP:uridine 5'-phosphotransferase (EC 2.7.1.48), encoded by SA1439. KEGG R00968.
- ITP + Uridine <-> IDP + UMP in the cytosol. ITP:uridine 5'-phosphotransferase (EC 2.7.1.48), encoded by SA1439. KEGG R00970.
- ITP + Cytidine <-> IDP + CMP in the cytosol. ITP:cytidine 5'-phosphotransferase (EC 2.7.1.48), encoded by SA1439. KEGG R00962.
- dATP + Uridine <-> dADP + UMP in the cytosol. dATP:uridine 5'-phosphotransferase (EC 2.7.1.48), encoded by SA1439. KEGG R01549.
- dGTP + Uridine <-> dGDP + UMP in the cytosol. dGTP:uridine 5'-phosphotransferase (EC 2.7.1.48), encoded by SA1439. KEGG R01880.
- dTTP + Uridine <-> dTDP + UMP in the cytosol. dTTP:uridine 5'-phosphotransferase (EC 2.7.1.48), encoded by SA1439. KEGG R02097.
- dCTP + Uridine <-> dCDP + UMP in the cytosol. dCTP:uridine 5'-phosphotransferase (EC 2.7.1.48), encoded by SA1439. KEGG R02327.
- dUTP + Uridine <-> dUDP + UMP in the cytosol. dUTP:uridine 5'-phosphotransferase (EC 2.7.1.48), encoded by SA1439. KEGG R02332.
- ATP + UMP <-> ADP + UDP in the cytosol. ATP:nucleoside-phosphate phosphotransferase (EC 2.7.4.4, 2.7.4.14, 2.7.4.22), encoded by SA1101. KEGG R00158.
- UMP + H2O <-> Uridine + Orthophosphate in the cytosol. Uridine 5'-monophosphate phosphohydrolase (EC 3.1.3.5), no gene assigned. KEGG R00963.
- 3'-UMP + H2O <-> Uridine + Orthophosphate in the cytosol. Uridine 3'-monophosphate phosphohydrolase (EC 3.1.3.6), no gene assigned. KEGG R01877.
- Cytidine + H2O <-> Uridine + Ammonia in the cytosol. Cytidine aminohydrolase (EC 3.5.4.5), encoded by SA1397. KEGG R01878.
- Orotidine 5'-phosphate <-> UMP + CO2 in the cytosol. Orotidine-5'-phosphate carboxy-lyase (EC 4.1.1.23), encoded by SA1047. KEGG R00965.
- dUTP + Cytidine <-> dUDP + CMP in the cytosol. dUTP:cytidine 5'-phosphotransferase (EC 2.7.1.48), encoded by SA1439. KEGG R02372.
- ATP + dUMP <-> ADP + dUDP in the cytosol. ATP:dTMP phosphotransferase (EC 2.7.4.4, 2.7.4.9), encoded by SA0440. KEGG R02098.
- ATP + dUDP <-> ADP + dUTP in the cytosol. ATP:nucleoside-diphosphate phosphatransferase (EC 2.7.4.6), encoded by SA1301. KEGG R02331.
- dCTP + Cytidine <-> dCDP + CMP in the cytosol. dCTP:cytidine 5'-phosphotransferase (EC 2.7.1.48), encoded by SA1439. KEGG R02371.
- ATP + dCMP <-> ADP + dCDP in the cytosol. ATP:CMP phosphotransferase (EC 2.7.4.14, 2.7.4.25), encoded by SA1309. KEGG R01665.
- ATP + dCDP <-> ADP + dCTP in the cytosol. ATP:nucleoside-diphosphate phosphatransferase (EC 2.7.4.6), encoded by SA1301. KEGG R02326.
- dCTP <-> Diphosphate in the cytosol. Deoxycytidine triphosphate:DNA deoxynucleotidyltransferase (EC 2.7.7.7), encoded by SA0002 or SA0436 or SA0442 or SA1107 or SA1415 or SA1513 or SA1525 or SA1710 or SA1711. KEGG R00377.
- dTTP + Cytidine <-> dTDP + CMP in the cytosol. dTTP:cytidine 5'-phosphotransferase (EC 2.7.1.48), encoded by SA1439. KEGG R02096.
- ATP + dTDP <-> ADP + dTTP in the cytosol. ATP:nucleoside-diphosphate phosphatransferase (EC 2.7.4.6), encoded by SA1301. KEGG R02093.
- dTTP <-> Diphosphate in the cytosol. Thymidine triphosphate:DNA deoxynucleotidyltransferase (EC 2.7.7.7), encoded by SA0002 or SA0436 or SA0442 or SA1107 or SA1415 or SA1513 or SA1525 or SA1710 or SA1711. KEGG R00378.
- ATP + dTMP <-> ADP + dTDP in the cytosol. ATP:dTMP phosphotransferase (EC 2.7.4.9, 2.7.4.12), encoded by SA0440. KEGG R02094.
- dGTP + Cytidine <-> dGDP + CMP in the cytosol. dGTP:cytidine 5'-phosphotransferase (EC 2.7.1.48), encoded by SA1439. KEGG R02091.
- dATP + Cytidine <-> dADP + CMP in the cytosol. dATP:cytidine 5'-phosphotransferase (EC 2.7.1.48), encoded by SA1439. KEGG R01548.
- ATP + UDP <-> ADP + UTP in the cytosol. ATP:nucleoside-diphosphate phosphatransferase (EC 2.7.4.6), encoded by SA1301. KEGG R00156.
- UTP <-> Diphosphate in the cytosol. UTP:RNA uridylyltransferase (EC 2.7.7.6, 2.7.7.48, 2.7.7.52), encoded by SA0500 or SA0501 or SA1053 or SA2023. KEGG R00443.
- Thioredoxin + NADP+ <-> Thioredoxin disulfide + NADPH + H+ in the cytosol. TRDR (EC 1.8.1.9), encoded by SA0719. KEGG R02016.
- Orthophosphate <-> CDP in the cytosol. Polyribonucleotide:orthophosphate nucleotidyltransferase (EC 2.7.7.8), encoded by SA1117. KEGG R00440.
- CMP + H2O <-> Cytidine + Orthophosphate in the cytosol. Cytidine-5'-monophosphate phosphohydrolase (EC 3.1.3.5, 3.1.3.91), no gene assigned. KEGG R00511.
- ATP + Cytidine <-> ADP + CMP in the cytosol. ATP:cytidine 5'-phosphotransferase (EC 2.7.1.48, 2.7.1.213), encoded by SA1439. KEGG R00513.
- GTP + Cytidine <-> GDP + CMP in the cytosol. GTP:cytidine 5'-phosphotransferase (EC 2.7.1.48), encoded by SA1439. KEGG R00517.
- 3'-CMP + H2O <-> Cytidine + Orthophosphate in the cytosol. Cytidine 3'-phosphate phosphohydrolase (EC 3.1.3.6), no gene assigned. KEGG R02370.
- 2',3'-Cyclic UMP + H2O <-> 3'-UMP in the cytosol. 2',3'-Cyclic UMP 3'-nucleotidohydrolase (EC 3.1.4.16), no gene assigned. KEGG R03538.
- 2',3'-Cyclic CMP + H2O <-> 3'-CMP in the cytosol. 2',3'-Cyclic CMP 3'-nucleotidohydrolase (EC 3.1.4.16), no gene assigned. KEGG R03929.
- 3-Ureidopropionate + H2O <-> beta-Alanine + CO2 + Ammonia in the cytosol. N-Carbamoyl-beta-alanine amidohydrolase (EC 3.5.1.6), no gene assigned. KEGG R00905.
- 3-Ureidoisobutyrate + H2O <-> 3-Aminoisobutyric acid + CO2 + Ammonia in the cytosol. 3-Ureidoisobutyrate amidohydrolase (EC 3.5.1.6), no gene assigned. KEGG R04666.
- Orthophosphate <-> UDP in the cytosol. Polyribonucleotide:orthophosphate nucleotidyltransferase (EC 2.7.7.8), encoded by SA1117. KEGG R00438.
- dUMP + 5,10-Methylenetetrahydrofolate <-> Dihydrofolate + dTMP in the cytosol. 5,10-Methylenetetrahydrofolate:dUMP C-methyltransferase (EC 2.1.1.45), encoded by SA1260. KEGG R02101.
- ATP + Thymidine <-> ADP + dTMP in the cytosol. ATP:thymidine 5'-phosphotransferase (EC 2.7.1.21), encoded by SA1921. KEGG R01567.
- dTMP + H2O <-> Thymidine + Orthophosphate in the cytosol. Thymidylate 5'-phosphohydrolase (EC 3.1.3.5, 3.1.3.35, 3.1.3.89), no gene assigned. KEGG R01569.
- dUMP + H2O <-> Deoxyuridine + Orthophosphate in the cytosol. 5'-nucleotidase (dUMP) (EC 3.1.3.5, 3.1.3.89), no gene assigned. KEGG R02102.
- ATP + Deoxyuridine <-> ADP + dUMP in the cytosol. ATP:deoxyuridine 5'-phosphotransferase (EC 2.7.1.21), encoded by SA1921. KEGG R02099.
- Deoxycytidine + H2O <-> Deoxyuridine + Ammonia in the cytosol. Deoxycytidine aminohydrolase (EC 3.5.4.5), encoded by SA1397. KEGG R02485.
- ATP + Deoxycytidine <-> ADP + dCMP in the cytosol. ATP:deoxycitidine 5'-phosphotransferase (EC 2.7.1.74, 2.7.1.213), encoded by SA0514. KEGG R01666.
- dCMP + H2O <-> Deoxycytidine + Orthophosphate in the cytosol. 2'-Deoxycytidine 5'-monophosphate phosphohydrolase (EC 3.1.3.5, 3.1.3.89), no gene assigned. KEGG R01664.